Organism: Homo sapiens
Source: DisGeNet, disease

Members (98):
1. ACACA, ACE, ACLY, ADIPOQ, ADRA2C, ADRB1, ADRB3, AGT, AGTR1, ALB, APCS, APOC1, ATP1A3, ATP2A1, ATP2A2, AVP, AVPR2, CAT, CCN2, CFD, CIDEA, CRP, CS, CSF2, CSF3, CXCL2, CYBB, EDN1, EDNRA, EDNRB, ELOVL6, EPHX2, FASN, FBLN5, GATM, GCG, GDF15, GHRL, GPX4, GRK2, GSK3B, HIF1A, HMOX1, HSPB1, HTR2B, IFNG, IL1B, IL6, INS, ITGB1
2. KAT8, MAP2K7, MSTN, NFE2L2, NOS2, NOS3, NOX1, NOX4, NPPA, NPPB, NPR1, NR3C2, NRG1, NRIP1, OLR1, PCK1, PDPK1, PEBP1, PIK3CG, PLAT, POMC, PON1, PPARG, PPARGC1A, PPP1R1A, PRKAR2B, PRL, PTGS1, PTGS2, PTH, RAC1, RBP4, REN, RETN, SERPINE1, SIRT1, SLC9A1, SOD1, SOD2, SOD3, TNF, TNFRSF1A, TNNT2, UCN2, UCP1, VEGFA, VWF, XDH

Category: Heart Decompensation